ARHGEF25
Organism: Homo sapiens
Identifier: Q86VW2
Protein name: Rho guanine nucleotide exchange factor 25

Regulation collected from pathway and interaction resources:
- GNAQ (Guanine nucleotide-binding protein G(q) subunit alpha) activates ARHGEF25 [SIGNOR; PMID 17606614]
- hsa-miR-3189-3p targets the mRNA of ARHGEF25 [miRTarBase; PMID 25645911]

Intercellular roles and location: intracellular, plasma membrane